Pathway figure: Diagram of CPT inhibiting IGF‐1/AKT/mTOR pathway via suppressing the ERA in breast cancer
Paper: Cryptotanshinone inhibition of mammalian target of rapamycin pathway is dependent on oestrogen receptor alpha in breast cancer. Yanhong Pan, et al. J Cell Mol Med. 2017 Sep;21(9):2129-2139. PMC5571522, Figure 7
Text mining of the figure suggests these Homo sapiens genes: IGF1, IGF1R, IRS1, PTEN

Caption: The diagram of CPT inhibiting IGF‐1/AKT/mTOR pathway via suppressing the ERα in breast cancer.
